The φ11 Holin (φ11 Holin) Family (TC 1.E.11)
============================================

Transporter Classification Database family. Class 1: Channels/Pores; subclass 1.E: Holins. Superfamily: Holin Holin I Superfamily. 29 transport systems.

1.E.11.1.1  Holin 145 (Bon et al. 1997)
Example: Holin (145 aas) [Staphylococcus phage φ11]
Protein: Q38020 - Holin - Bacteriophage phi-11, bacteriophage 80 alpha - 2 TMS - Host membrane / Single-pass membrane protein
PMIDs: 8566718
Pfam: PF04531

1.E.11.1.2  HolinLactococcus phage Tuc 2009Holin (88 aas)
Protein: Q38613 - Holin - Lactococcus lactis bacteriophage Tuc2009 - 2 TMS - Secreted
PMIDs: 8031083
Pfam: PF04531

1.E.11.1.3  Holin of 85 aas, Ejh (Diaz et al. 1996). A synthetic peptide based on Ejh has been reconstituted and shown to be active (Haro et al. 2003). Ejh has been used to promote release of polyhydroxyalkanoate granules from bacterial cells (Martínez et al. 2011).
Example: Holin EJh (85 aas) [EJh of Streptococcus pneumoniae phage EJ-1]
Substrates: poly(hydroxyalkanoate)
Protein: Q708K1 - Holin - Streptococcus phage EJ-1 - 2 TMS - Membrane / Multi-pass membrane protein
PMIDs: 15110522, 1355083
Pfam: PF04531

1.E.11.1.4  Holin
Example: Holin of of Streptococcus pyongenes [Firmicutes]
Protein: J7M3S2 - Holin - Streptococcus pyogenes M1 476 - 1 TMS

1.E.11.1.5  Holin HolTW (Loessner et al. 1998).
Example: Holin HolTS of Staphylococcus phage TWORT [Firmicute viruses]
Protein: O56787 - HolTW protein - Staphylococcus phage Twort - 2 TMS

1.E.11.1.6  Putative holin
Example: Putative holin of Listeria innocua [Firmicutes]
Protein: Q92C96 - Lin1295 protein - Listeria innocua serovar 6a (strain CLIP 11262) - 2 TMS

1.E.11.1.7  Putative holin; phage phiLC3 holin family
Example: Putative holin of Streptococcus sanguinis [Firmicutes]
Protein: E6KJ35 - Phage phi LC3 family holin - Streptococcus sanguinis ATCC 49296 - 2 TMS

1.E.11.1.8  Holin (Orf33) of 167 aas from Stahylococcus phage K. Phage K lysis differentially affects planctonic and biofilm cells (Cerca et al. 2007; Curtin and Donlan 2006). 95% identical to HolGH15 of phage GH15 of S. aureus which has broad host range antibacterial activity against many pathogens (Song et al. 2016).
Example: Orf33 of Stahylococcus phage K; HolGH15 of Staphylococcus phage GH15 [Firmicute viruses]
Protein: Q6Y7T4 - ORF33 - Staphylococcus phage K - 2 TMS

1.E.11.1.9  Holin of the phage phi LC3 family of 91 aas and 2 TMSs
Example: Holin of Collinsella aerofaciens [Actinobacteeria]
Protein: A4EB11 - Holin, phage phi LC3 family - Collinsella aerofaciens ATCC 25986 - 2 TMS

1.E.11.1.10  Holin of 100 aas and 2 TMSs
Example: Holin of Atopobium parvulum [Actinobacteria]
Protein: C8WA86 - Holin, phage phi LC3 family - Atopobium parvulum (strain ATCC 33793 / DSM 20469 / JCM 10300 / VPI 0546) (Streptococcus parvulus) - 2 TMS

1.E.11.1.11  Holin of 120 aas and 2 N-terminal TMSs. This holin has been used to generate pores in "ghosts" of this bacterium (Riangrungroj et al. 2023).
Example: Holin of Lactiplantibacillus plantarum subsp. plantarum
Substrates: deoxyribonucleic acid
Protein: AUV71592.1 - holin - Lactiplantibacillus plantarum subsp. plantarum - 2 TMS

1.E.11.1.12  Holin of 82 aas and 2 TMSs.
Example: Holin of Firmicutes bacterium HGW-Firmicutes-17
Protein: PKM71458.1 - MAG: holin - Firmicutes bacterium HGW-Firmicutes-17 - 1 TMS

1.E.11.2.1  Holin of Clostridium phage phiCP390 (Seal et al. 2011). This holin is identical to the holin of phage phiCP26F (gp23; F2VHY0).
Example: Holin of Clostridium perfringens phage PhiCP390 [Viruses]
Protein: B6CXF8 - Holin - Clostridium phage phiCP39-O - 2 TMS

1.E.11.2.2  Putative holin
Example: Putative holin of Clostridium perfringens [Firmicutes]
Protein: B1V6H1 - Putative uncharacterized protein - Clostridium perfringens D str. JGS1721 - 2 TMS

1.E.11.2.3  Putative holin
Example: Putative holin of Geobacillus kustophilus [Firmicutes]
Protein: Q5L1P5 - Hypothetical conserved protein - Geobacillus kaustophilus (strain HTA426) - 2 TMS

1.E.11.2.4  Uncharacterized holin phage phi LC3 of 63 aas and 2 TMSs.
Example: Putative holin of Ruminiclostridium papyrosolvens
Protein: EGD46765.1 - Holin phage phi LC3 - Ruminiclostridium papyrosolvens DSM 2782 - 2 TMS

1.E.11.2.5  Holin of 83 aas and 2 TMSs, Phage_holin_1.
Example: Holin of a eubacterium
Protein: WP_012775055.1 - MULTISPECIES: holin - Bacteria - 2 TMS

1.E.11.3.1  Putative holin of 49 aas and 1 TMS. TMS 1 corresponds to TMS 2 in the holins of TC subfamilies 1.E.11.1 and 1.E.11.2.
Example: Putative holin of Pseudomonas putida [Proteobacteria]
Protein: B1JFC2 - Uncharacterized protein - Pseudomonas putida (strain W619) - 1 TMS

1.E.11.3.2  Putative holin of 50 aas and 1 TMS
Example: Putative holin of Pseudomonas syringae [Proteobacteria]
Protein: S6URY0 - Uncharacterized protein - Pseudomonas syringae pv. actinidiae ICMP 19079 - 1 TMS

1.E.11.3.3  Putative uncharacterized holin of 32 aas and 1 TMS.
Example: UP of Halomonas sp. HL-48 (microbial mat metagenome)
Protein: KPQ25790.1 - hypothetical protein HLUCCA13_01700 - Halomonas sp. HL-48 - 1 TMS

1.E.11.3.4  Uncharacterized protein of 48 aas and 1 TMS.
Example: UP of Marinobacter sp. T13-3 (gas well metagenome)
Protein: KXS52009.1 - hypothetical protein AWU57_3611 - Marinobacter sp. T13-3 - 1 TMS

1.E.11.3.5  Uncharacterized protein of 63 aas and 1 TMS (N-terminal)
Example: UP of Mangrovitalea sediminis
Protein: WP_097459019.1 - hypothetical protein - Mangrovitalea sediminis - 1 TMS

1.E.11.3.6  Uncharacterized protein of 41 aas and 1 TMS
Example: UP of Nitrincola nitratireducens
Protein: EXJ10535.1 - hypothetical protein D791_02600 - Nitrincola nitratireducens - 1 TMS

1.E.11.3.7  Uncharacterized protein of 48 aas and 1 TMS.
Example: UP of Halioglobus sediminis
Protein: WP_162845981.1 - hypothetical protein - Halioglobus sediminis - 1 TMS

1.E.11.3.8  Uncharacterized protein of 49 aas and 1 TMS
Example: UP of Alcanivorax nanhaiticus
Protein: WP_156107692.1 - hypothetical protein - Alcanivorax nanhaiticus - 1 TMS

1.E.11.3.9  Uncharacterized protein of 54 aas and 1 TMS
Example: UP of Gynuella sunshinyii
Protein: AJQ93538.1 - hypothetical Protein YC6258_01490 - Gynuella sunshinyii YC6258 - 1 TMS

1.E.11.3.10  Uncharacterized protein of 60 aas and 1 TMS
Example: UP of Chromatiales bacterium 21-64-14 (mine drainage metagenome)
Protein: OYV76830.1 - hypothetical protein B7Z66_07065 - Chromatiales bacterium 21-64-14 - 1 TMS

1.E.11.3.11  Uncharacterized protein of 62 aas and 1 TMS
Example: UP of Chromatium okenii
Protein: WP_105073486.1 - hypothetical protein - Chromatium okenii - 1 TMS

1.E.11.4.1  Holin of 176 aas and 2 N-terminal TMSs.
Example: Holin of Lactiplantibacillus plantarum
Substrates: molecule
Protein: QKG60312.1 - holin - Lactiplantibacillus plantarum subsp. plantarum - 2 TMS